MNXR150989: (8Z,11Z,14Z,17Z)-icosatetraenoyl-CoA,ferrocytochrome-b5:oxygen oxidoreductase (5,6-cis-dehydrogenating)

Reaction: (8Z,11Z,14Z,17Z)-eicosatetraenoyl-CoA + 2 Ferrocytochrome b5 + O2 = (5Z,8Z,11Z,14Z,17Z)-eicosapentaenoyl-CoA + 2 Ferricytochrome b5 + 2 H2O
Not balanced or not checked.
Compounds:
- (8Z,11Z,14Z,17Z)-eicosatetraenoyl-CoA (MNXM1104574; chebi:74265), C41H62N7O17P3S, charge -4, SMILES CC/C=C\C/C=C\C/C=C\C/C=C\CCCCCCC(=O)SCCNC(=O)CCNC(=O)[C@H](O)C(C)(C)COP(=O)([O-])OP(=O)([O-])OC[C@H]1O[C@@H](N2C=NC3=C2N=CN=C3N)[C@H](O)[C@@H]1OP(=O)([O-])[O-]
- Ferrocytochrome b5 (MNXM726616; keggC:C00999)
- O2 (MNXM735438; chebi:15379), O2, charge 0, SMILES O=O
- (5Z,8Z,11Z,14Z,17Z)-eicosapentaenoyl-CoA (MNXM1105681; chebi:73862), C41H60N7O17P3S, charge -4, SMILES CC/C=C\C/C=C\C/C=C\C/C=C\C/C=C\CCCC(=O)SCCNC(=O)CCNC(=O)[C@H](O)C(C)(C)COP(=O)([O-])OP(=O)([O-])OC[C@H]1O[C@@H](N2C=NC3=C2N=CN=C3N)[C@H](O)[C@@H]1OP(=O)([O-])[O-]
- Ferricytochrome b5 (MNXM726598; keggC:C00996)
- H2O (WATER; mnx:WATER), H2O, charge 0, SMILES [H]O[H]
EC numbers: 1.14.19.44 (acyl-CoA (8-3)-desaturase)

The same reaction in each source database:
- KEGG R11060 ((8Z,11Z,14Z,17Z)-icosatetraenoyl-CoA,ferrocytochrome-b5:oxygen oxidoreductase (5,6-cis-dehydrogenating)): (8Z,11Z,14Z,17Z)-Icosatetraenoyl-CoA + 2 Ferrocytochrome b5 + Oxygen + 2 H+ <=> (5Z,8Z,11Z,14Z,17Z)-Icosapentaenoyl-CoA + 2 Ferricytochrome b5 + 2 H2O
